Possible Homo sapiens genes, matched automatically to the figure's text: HMGCR, LRP1, DHCR24, DHCR7, NPC1

Caption: Cholesterol synthesis and metabolism in the brain. Cholesterol in neurons is primarily biosynthesized through Kandutsch-Russell pathway, whereas in astrocytes through Bloch pathway. Adult neurons essentially rely on astrocyte for cholesterol providing. Cholesterol uptake is via LRP1/LDLR receptors as apoE-containing cholesterol form. It is then converted to free cholesterol in endosome/lysosome in assistance of NPC1 and NPC2. Excess of cholesterol is prevented by intracellular esterification and storage in lipid droplets, or released as a complex with apolipoprotein-containing lipoprotein via ATP-binding cassette transporter, or converting to oxysterols then passing through BBB
Paper: Cholesterol metabolism and homeostasis in the brain. Juan Zhang, et al. Protein Cell. 2015 Apr;6(4):254-264. PMC4383754, F1
Pathway figure: Cholesterol synthesis and metabolism in the brain
